methionine transaminase
EC 2.6.1.88
Class: Transferases > Transferring nitrogenous groups > Transaminases
Systematic name: L-methionine:2-oxo-acid aminotransferase
Also called: methionine-oxo-acid transaminase

## Reaction
- L-methionine + a 2-oxo carboxylate = 4-(methylsulfanyl)-2-oxobutanoate + an L-amino acid

## Reactions in KEGG
- L-Methionine + 2-Oxo acid <=> 4-Methylthio-2-oxobutanoic acid + L-Amino acid (R08618)

## Substrates
- L-methionine; 2-oxo carboxylate

## Products
- 4-(methylsulfanyl)-2-oxobutanoate; L-amino acid

## Pathways
- Glucosinolate biosynthesis (map00966)

## Comment
- The enzyme is most active with L-methionine. It participates in the L-methionine salvage pathway from S-methyl-5'-thioadenosine, a by-product of polyamine biosynthesis. The enzyme from the bacterium Klebsiella pneumoniae can use several different amino acids as amino donor, with aromatic amino acids being the most effective [1]. The enzyme from the plant Arabidopsis thaliana is also a part of the chain elongation pathway in the biosynthesis of methionine-derived glucosinolates [3].

## Orthologs
- methionine transaminase (BCAT4, K21346): Arabidopsis BCAT4
- methionine transaminase (ybdL, K14287): E. coli ybdL

## History
- EC 2.6.1.88 created 2011

## References
- Heilbronn J et al. Tyrosine aminotransferase catalyzes the final step of methionine recycling in Klebsiella pneumoniae. J Bacteriol 181:1739-47 (1999) PMID:10074065
- Dolzan M et al. Crystal structure and reactivity of YbdL from Escherichia coli identify a methionine aminotransferase function. FEBS Lett 571:141-6 (2004) PMID:15280032
- Schuster J et al. Branched-chain aminotransferase4 is part of the chain elongation pathway in the biosynthesis of methionine-derived glucosinolates in Arabidopsis. Plant Cell 18:2664-79 (2006) PMID:17056707
